domitroban
Type: synthetic organic

Targets:
1. TP receptor [Tbxa2r] (antagonist; pKi 9.2; mouse; PMID 9313928)
2. TP receptor [TBXA2R] (antagonist; pKi 9.6; human; PMID 1833018)